Triacylglycerol (18:1(11Z)/18:1(11Z)/16:0) (cpd30581) in ModelSEED biochemistry

Formed in:
- Palmitoyl-CoA + 1,2-Diacyl-sn-glycerol (1,2-di-(11Z)-octadecenoyl, 18:1(11Z)/18:1(11Z)) <=> CoA + Triacylglycerol (18:1(11Z)/18:1(11Z)/16:0) (rxn34817)
- 1,2-Diacyl-sn-glycerol (1,2-di-(11Z)-octadecenoyl, 18:1(11Z)/18:1(11Z)) + 1-(11Z)-octadecenoyl,2-hexadecanoyl-sn-glycerol 3-phosphate <=> 1-octadec-11-enoyl-sn-glycerol 3-phosphate + Triacylglycerol (18:1(11Z)/18:1(11Z)/16:0) (rxn35048)
- 1,2-Diacyl-sn-glycerol (1,2-di-(11Z)-octadecenoyl, 18:1(11Z)/18:1(11Z)) + 1-(9Z)-octadecenoyl,2-hexadecanoyl-sn-glycerol 3-phosphate <=> 1-octadec-9-enoyl-sn-glycerol 3-phosphate + Triacylglycerol (18:1(11Z)/18:1(11Z)/16:0) (rxn35049)
Consumed in:
- H2O + Triacylglycerol (18:1(11Z)/18:1(11Z)/16:0) <=> H+ + Palmitate + 1,2-Diacyl-sn-glycerol (1,2-di-(11Z)-octadecenoyl, 18:1(11Z)/18:1(11Z)) (rxn35111)